A compound

Properties:
  Formula: C7H8O
  Exact mass: 108.0575
  Mol weight: 108.14

Reactions:
  this compound + 4 Oxidized azurin + H2O <=> 4-Hydroxybenzaldehyde + 4 Reduced azurin + 4 H+ (R02675, EC 1.17.9.1)
  this compound + Oxygen + NADPH + H+ <=> 4-Methylcatechol + NADP+ + H2O (R03568, EC 1.14.13.7)
  Toluene + NADH + H+ + Oxygen <=> this compound + NAD+ + H2O (R05666, EC 1.14.13.236)
  4-Hydroxyphenylacetate + H+ <=> this compound + CO2 (R07312, EC 4.1.1.83)
  Toluene-4-sulfonate + Oxygen <=> this compound + Sulfate (R07663, EC 1.14.13.-)
  2,4,6-Trihydroxytoluene <=> this compound (R08041)
  L-Tyrosine + S-Adenosyl-L-methionine + Reduced acceptor <=> Iminoglycine + this compound + 5'-Deoxyadenosine + L-Methionine + Acceptor (R10246, EC 4.1.99.19)
  this compound + 2 Oxidized azurin + H2O <=> p-Hydroxybenzyl alcohol + 2 Reduced azurin + 2 H+ (R12133, EC 1.17.9.1)

Pathways:
  Toluene degradation (map00623)
  Nitrotoluene degradation (map00633)
  Metabolic pathways (map01100)
  Microbial metabolism in diverse environments (map01120)
  Degradation of aromatic compounds (map01220)
  Protein digestion and absorption (map04974)

Name of this compound: 4-Cresol
KEGG compound C01468
Also called: p-Cresol; 4-Hydroxytoluene; 4-Methylphenol

Cross-references:
  CAS: 106-44-5
  PubChem: 4643
  ChEBI: 17847
  KNApSAcK: C00002645
  PDB-CCD: PCR[PDBj]
  J-GLOBAL: J1.185A
